Kinetic measurements of one enzymatic reaction
Gallus gallus: enzyme, VCL (P12003), ACTN1 (P05094). Source: Identification of the vinculin-binding site in the cytoskeletal protein alpha-actinin (PMID 8037676).
  forward direction; tissue gizzard

Reaction: Vinculin + Alpha-actinin <-> Enzyme-ligand complex (SABIO-RK)